ATP6V0A4: pathway-derived functional interactions
Reactome functional interaction network. Organism: Homo sapiens.

- ATP6V0A4 is functionally linked, without direction, to [same complex, shared input] ATP6AP1.
- ATP6V0A4 is functionally linked, without direction, to [same complex] ATP6V0A1, ATP6V0A2, ATP6V0B, ATP6V0C, ATP6V0D1, ATP6V0D2, ATP6V0E1, ATP6V0E2, ATP6V1A, ATP6V1B1, ATP6V1B2, ATP6V1C1, ATP6V1C2, ATP6V1D, ATP6V1E1, ATP6V1E2, ATP6V1F, ATP6V1G1, ATP6V1G2, ATP6V1G3, ATP6V1H, TCIRG1.